GLRX3 (Homo sapiens): relations recorded in Comparative Toxicogenomics Database
Gene-to-gene relations here were derived automatically, often by joining two papers through a shared chemical. They need not mean that one gene acts on the other.

GLRX3 catalyses a step that precedes the step catalysed by IL1B.
GLRX3 changes the state of ATP5PF [PMID 15949477]; BCL2 [PMID 17136320]; BID [PMID 19464277, 23660334]; CASP3 [PMID 19464277, 23660334, 26884717]; EIF4EBP1 [PMID 30661989]; IL2 [PMID 22429591]; MMP2 [PMID 11929863, 17561096]; PARP1 [PMID 24100277]; PRNP [PMID 19697239]; PTK2 [PMID 16124896, 17888894, 19464277, 22440610, 22710416, 23660334 and 1 more]; TP53 [PMID 17136320, 22886373].
GLRX3 controls consumption of ethanol.
GLRX3 controls production of reactive oxygen species.
GLRX3 has its expression controlled by FGF2 [PMID 37664457].
GLRX3 has its state changed by AQP7 [PMID 11972053, 32406909]; AQP9 [PMID 11972053, 19341753, 32406909]; AS3MT [PMID 28537708, 32406909]; CTSL [PMID 23968587, 32406909]; GSTO1 [PMID 16930657, 32406909]; PNP [PMID 12928150, 19248796, 32406909]; SLCO1B1 [PMID 16479312, 32406909].
GLRX3 is affected by 2,4,6-tribromophenol [PMID 31675489]; 2,4-dibromophenyl 2,4,6-tribromophenyl ether [PMID 31675489]; 3,3',5,5'-tetrabromobisphenol A [PMID 31675489]; Arsenic Trioxide [PMID 20458559]; CGP 52608 [PMID 28238834]; N(alpha)-methyl-L-tryptophan [PMID 31054353]; aflatoxin B1 [PMID 19770486, 22484513, 27153756, 33354967]; all-trans-retinoic acid [PMID 16788091, 33167477]; arsenite(3-) [PMID 32406909]; benzatropine [PMID 34122009]; bisphenol A [PMID 20678512, 30903817, 34947998]; bisphenol F [PMID 34186270]; cadmium atom [PMID 33040242]; cadmium dichloride [PMID 24527689]; chloropicrin [PMID 26352163]; clozapine [PMID 34122009]; copper(II) sulfate [PMID 19549813]; cyclosporin A [PMID 20106945]; decabromodiphenyl ether [PMID 31675489]; diazinon [PMID 22964155]; frenolicin B; glycidyl methacrylate [PMID 36641056]; irinotecan [PMID 18927307]; ivermectin [PMID 32959892]; lead(0) [PMID 28903495].
GLRX3 is affected by nickel atom [PMID 25583101]; quartz [PMID 27917503]; silicon dioxide [PMID 25895662, 27917503]; temozolomide [PMID 31758290]; tert-butyl hydroperoxide [PMID 15336504]; theophylline [PMID 18951874]; valproic acid [PMID 23179753, 25979313, 29154799]; vorinostat [PMID 27188386]; zoledronic acid [PMID 20977926].
GLRX3 is in a complex with G3BP1; RORA.